MNXR161884: Phospholipid: diacylglycerol acyltransferase (16:0/20:5(5Z,8Z,11Z,14Z,17Z)/20:4(5Z,8Z,11Z,14Z))

Reaction: 1,2-Diacyl-sn-glycerol(16:0/20:5(5Z,8Z,11Z,14Z,17Z)) + Phosphatidylcholine(14:0/20:4(5Z,8Z,11Z,14Z)) = 1-14:0-2-lysophosphatidylcholine + Triacylglycerol (16:0/20:5(5Z,8Z,11Z,14Z,17Z)/20:4(5Z,8Z,11Z,14Z))
Not balanced or not checked.
Compounds:
- 1,2-Diacyl-sn-glycerol(16:0/20:5(5Z,8Z,11Z,14Z,17Z)) (MNXM1091517; biggM:12dgr160205n3)
- Phosphatidylcholine(14:0/20:4(5Z,8Z,11Z,14Z)) (MNXM1093713; biggM:pc140204n6)
- 1-14:0-2-lysophosphatidylcholine (MNXM1091648; biggM:1agpc140)
- Triacylglycerol (16:0/20:5(5Z,8Z,11Z,14Z,17Z)/20:4(5Z,8Z,11Z,14Z)) (MNXM1094183; biggM:tag160205n3204n6)

The same reaction in each source database:
- BiGG PLDAGAT_PALM_EPA_ARA_PC_1_c (Phospholipid: diacylglycerol acyltransferase (16:0/20:5(5Z,8Z,11Z,14Z,17Z)/20:4(5Z,8Z,11Z,14Z))): 1-14:0-2-lysophosphatidylcholine + Triacylglycerol (16:0/20:5(5Z,8Z,11Z,14Z,17Z)/20:4(5Z,8Z,11Z,14Z)) = 1,2-Diacyl-sn-glycerol(16:0/20:5(5Z,8Z,11Z,14Z,17Z)) + Phosphatidylcholine(14:0/20:4(5Z,8Z,11Z,14Z))
